Compound: (Z)-3-Peroxyaminoacrylate
KEGG compound C20249

Properties:
- Formula: C3H5NO3
- Exact mass: 103.0269
- Mol weight: 103.08

Reactions:
- (Z)-3-Ureidoacrylate peracid + H2O <=> (Z)-3-Peroxyaminoacrylate + Carbamate (R09947, EC 3.5.1.110)
- (Z)-3-Ureidoacrylate peracid + H2O <=> (Z)-3-Peroxyaminoacrylate + CO2 + Ammonia (R09948, EC 3.5.1.110)
- (Z)-3-Peroxyaminoacrylate <=> Aminoacrylate (R09982)

Pathways:
- Pyrimidine metabolism (map00240)
- Metabolic pathways (map01100)

Modules:
- Pyrimidine degradation, uracil => 3-hydroxypropanoate (M00939)

Cross-references:
- PubChem: 163311992
